Brown-Vialetto-Van Laere syndrome
Organism: Homo sapiens
Source: DisGeNet, disease

Members (2):
- SLC52A2, SLC52A3